Cryab (MGI:MGI:88516)
Organism: Mus musculus
Type: Gene Ontology causal activity model

Annotated activities:
- Cryab acts causally upstream of or within camera-type eye development [genetic interaction: PMID 12546709]
- Cryab acts causally upstream of or within regulation of programmed cell death [sequence orthology: PMID 23542032]
- Cryab acts causally upstream of or within apoptotic process involved in morphogenesis [genetic interaction: PMID 16439475]
- Cryab acts causally upstream of or within obsolete negative regulation of cysteine-type endopeptidase activity [genetic interaction: PMID 16439475]
- Cryab acts causally upstream of or within negative regulation of gene expression [mutant phenotype: PMID 17893660]
- Cryab acts causally upstream of or within negative regulation of apoptotic process [mutant phenotype: PMID 18191123]
- Cryab acts causally upstream of or within lens development in camera-type eye [genetic interaction: PMID 16439475]
- Cryab acts causally upstream of or within cellular response to gamma radiation [sequence orthology: PMID 23542032]
- Cryab acts causally upstream of or within response to hypoxia [mutant phenotype: PMID 18191123]
- Cryab acts causally upstream of or within response to hydrogen peroxide [mutant phenotype: PMID 17438522]
- Cryab acts causally upstream of or within muscle organ development (results in development of skeletal musculature) [genetic interaction: PMID 11687538]
- Cryab acts causally upstream of or within tubulin complex assembly [mutant phenotype: PMID 16675842]
- Cryab has protein binding; input Cryaa [physical interaction: PMID 18056999]
- Cryab has protein binding; input Mip [physical interaction: PMID 18056999]
- Cryab has structural constituent of eye lens [author statement supported by traceable reference: PMID 12546709]
Other statements:
- Cryab (located in Z disc) [direct assay: PMID 14627610]
- Cryab (located in contractile muscle fiber) [direct assay: PMID 14627610]
- Cryab (located in cytosol) [direct assay: PMID 18191123]
- Cryab (located in mitochondrion) [direct assay: PMID 18191123]
- Cryab (located in plasma membrane) [direct assay: PMID 14627610]